Caption: Integrated view of DOPAL biotransformation and the mercapturic acid pathway. DOPAL can be conjugated with glutathione (GSH) and extruded from the cell. GSH-S-conjugates circulate and are metabolized primarily at the apical membrane of kidney proximal tubular cells and, to a lesser extent, hepatocytes. The resulting cysteine-S-conjugates (Cys-S-conjugates) can be further detoxified by N-acetyl-transferase 8 (NAT8) to form mercapturates (N-AcCysS-X) that are excreted in urine, or reabsorbed and distributed to other organs. Blood and urine can serve as matrices for biomonitoring mercapturate pathway metabolites. Abbreviations: MAO: monoamino oxidase; ALDH: aldehyde dehydrogenase; AKR1B1: aldose reductase; CBR1: Carbonyl Reductase 1; CysS-X: cysteine-S-conjugates; GSH-X: glutathione-S-conjugates; N-AcCysS-X: mercapturates; NAT8: N-acetyl-transferase 8. Adapted from Gonçalves-Dias C et al., 2019 [55]
Paper: Are glutathionylated aldehyde reductases the missing piece of the “catecholaldehyde hypothesis” in Parkinson's disease? A medical hypothesis concerning the detoxification of 4-hydroxynonenal (HNE) and 3,4-dihydroxyphenylacetaldehyde (DOPAL). Rossella Rotondo, et al. Redox Biol. 2026 Mar;90(NA). PMC12891902, F3
Pathway figure: Integrated view of DOPAL biotransformation and the mercapturic acid pathway
